Decrease, circulating testosterone levels leads to Nipple retention (NR), increased
Key event relationship 3486, AOP-Wiki
Upstream event: Decrease, circulating testosterone levels
Downstream event: Nipple retention (NR), increased

Taxa (evidence): rat (high), mouse (low)
Life stages: Foetal (high)
Sex: Male (high)

Part of:
- Decreased testosterone synthesis leading to increased nipple retention (NR) in male (rodent) offspring (AOP 575)

Description:
This KER describes a fetal decrease in circulating testosterone (often measured in serum or plasma) leading to NR in male rodent offspring. In rats and mice, females develop 10 and 12 nipples, respectively, with males typically displaying zero. In male rodents, testosterone is primarily produced by the fetal testes, secreted into the bloodstream, and transported to the peripheral reproductive tissues, including the preliminary mammary tissue. Testosterone can bind directly to the AR in the tissue or first being converted to DHT by 5α-reductase (Murashima et al., 2015). AR activation by androgens in mesenchymal cells of the developing mammary glands causes cell death and subsequent separation of the tissue from the epidermis, resulting in no formation of nipples (Kratochwil, 1986). In females, where androgen levels are low, nipple formation is not blocked. The dependency of androgens for suppression of nipple development in males means that reductions in circulating testosterone levels can lead to retention of nipples.
In humans, both sexes have two nipples, and there is no known androgen-driven sexual dimorphism (Schwartz et al., 2021). The KER is thus not considered directly applicable to humans, but is a clear readout of reduced androgen action and fetal masculinization during development, which is relevant to humans (Schwartz et al., 2021). It is included as a mandatory endpoint in several rodent OECD Test Guidelines (OECD, 2025a, 2025b, 2025c) and considered an adverse outcome applicable to the setting of Points of Departure for use in human health risk assessment (OECD, 2013).

Evidence collection:
A systematic approach (Fig. 1, 570lkl0x3z_KER_3486_Figure_1.png (1355×301)) was used to collect evidence based on the methodology described in (Holmer et al., 2024). The evidence collection for this KER was done concurrently with the evidence collection for KER-3487 ‘Decreased, intratesticular testosterone leads to nipple retention, increased’, for which the same search string was used.
Search strategy
Search strings were synthesized for PubMed and Web of Science based on the review question, ‘Does decreased testosterone during fetal development lead to decreased anogenital distance in male mammals?'
Search string in PubMed: "testosterone*" AND ("nipple*” OR “areola*”)
Search string in Web of Science: "testosterone*" AND ("nipple*” OR “areola*”)
The searches were performed on 01.10.2024
Title & abstract screening:
Retrieved articles were screened in the online tool RAYYAN https://www.rayyan.ai/. After the removal of duplicates, the titles, and abstracts of the remaining 218 articles were screened according to pre-defined inclusion and exclusion criteria:
Inclusion criteria:
- In vivo studies in male mammals where fetal testosterone is reduced and nipples / areolas are measured *
- Reviews on nipple/areola retention
- In vitro, ex vivo, and in vivo mechanistic studies on nipple/areola retention
Exclusion criteria:
- Papers not in English
- Abstracts and other non-full-text publications
*In cases where this criterion could not be determined by reading the abstract, the study was included for full text review.
Full text review, data extraction, and reliability evaluation of animal studies:
For the in vivo studies, the full-text papers were reviewed using the same exclusion criteria as in the title & abstract screening, and data were extracted from the included papers into an Excel template. In parallel, methodological reliability was assessed using the online tool Science in Risk Assessment and Policy (SciRAP; http://www.scirap.org, see appendix 1, 93nzlfrd7z_KER_3486_Appendix_1.pdf). Based on the SciRAP evaluations, animal studies were assigned a reliability category using the principles outlined in table 1. Studies were divided into different datasets if multiple different chemicals, different exposure windows, or different timepoints of measurement of NR were included.
Moreover, as this KER was made in parallel with several other KERs for other male reproductive endpoints (anogenital distance and hypospadias), five studies retrieved in the searches for these KERs, which also measured NR, but were not detected in the search for this KER were also added, data extracted and evaluated for reliability.
The collected data were then filtered to only include data sets measuring circulating testosterone, either in plasma or serum. Mixture studies were excluded from the final evidence as the chemicals may have many different upstream mechanisms.
The overall strength of the empirical support was assessed according to the principles outlined in the AOP wiki handbook. Only studies in reliability categories 1 (reliable without restriction) and 2 (reliable with restriction) were used for the assessment of overall confidence in the data.
Table 1 Principles for translation of SciRAP evaluations into reliability categories.
Reliability Category | Principles for Categorization
1.Reliable without restriction | SciRAP methodological quality Score > 80 and all key criteriaa are “Fulfilled” and there are no deficiencies in the non-key criteria that might affect study reliability.
2. Reliable with restriction | SciRAP methodological quality Score > 65 and one or several of the key criteria are “Partially Fulfilled” or there are minor deficiencies in the non-key criteria that might affect study reliability.
3. Not reliable | SciRAP methodological quality Score < 65 or one or several of the key criteria are “Not Fulfilled” or there are major deficiencies in the non-key criteria that affect study reliability.
4. Not assignable | Two or more of the key criteria are “Not Determined”
aKey criteria were SciRAP criteria for methodological quality, judged as specifically critical for reliability of the data for this KER and were determined a priori. The key criteria for this data collection are outlined in appendix 1 (93nzlfrd7z_KER_3486_Appendix_1.pdf).

Biological plausibility:
The biological plausibility for this KER is judged to be high, given the canonical biological knowledge on normal reproductive development in rodents.
Sexual differentiation in males, including blocking of nipple development in rodents, is programmed in fetal life. Once formed, the fetal testes synthesize testosterone through the steroidogenesis pathway. Testosterone is secreted and transported in the bloodstream either as free testosterone or bound to plasma proteins (albumin or sex-hormone binding globulin). Testosterone binds AR in peripheral tissues and can also be converted to DHT by the enzyme 5α-reductase. Binding of testosterone and DHT to AR program the fetal reproductive tissue to male differentiation (Murashima et al., 2015).
In most rodents, development of the nipples is a sexually dimorphic process. In female rats, where androgen levels are low, the nipples develop along the milk lines forming 12 nipples, which are visible around postnatal day 12-14 (Schwartz et al., 2021). In male rats, AR activation in fetal life suppresses the formation of the nipples through apoptosis of epithelial cells in the developing mammary glands. Normally, male rats do therefore not have nipples, although in rare occasions male control rats may display one or more retained nipples (Kratochwil, 1986; Schwartz et al., 2021).
Testosterone is produced from around GD15 in fetal rats and is present in circulation around the same time. Programming of the nipple tissue to regress mainly occurs within the masculinization programming window (GD16-20 in rats) (Welsh et al., 2014).
Given the dependency of testosterone for the regression of the nipples, either through direct AR activation or conversion to DHT, it is highly plausible that a decrease in circulating levels of testosterone will lead to nipple retention in males.

Empirical evidence:
The empirical evidence from studies in animals for this KER is overall judged as moderate
From the data collection, two data sets were extracted. The data set included two different stressors causing reduced fetal levels of circulating testosterone in rats (Table 2 and appendix 2, 61b9o238vs_KER_3486_Appendix_2.pdf). Both data sets showed concurrent NR.
Table 2 Empirical evidence for KER 3486 LOAEL: Lowest observed adverse effect level; See appendix 2 for specifications.
Species | Stressors(s) | Effect on upstream event (circulating testosterone) | Effect on downstream event (NR) | Reference
Rat | Diethylhexyl phthalate | LOAEL 750 mg/kg bw/day | LOAEL 750 mg/kg bw/day | (Borch et al., 2004)
Rat | Prochloraz | LOAEL 30 mg/kg bw/day | LOAEL 30 mg/kg bw/day | (Vinggaard et al., 2005)
Dose concordance
The empirical evidence for this KER does not inform dose concordance, as no study uses more than one dose of stressor.
Temporal concordance
NR is generally first observable in postnatal animals, while the reductions in intratesticular testosterone are measured early in fetal life during exposure. This was demonstrated with prochloraz-induced NR, which was observed at PND13, but not when examining the males at GD21, when circulating testosterone levels were reduced (Vinggaard AM et al., 2005).
Incidence concordance
The data does not inform incidence concordance.

Uncertainties and inconsistencies:
The low number of studies retrieved in the empirical evidence collection, this KER is in itself an uncertainty, and both studies only investigated one stressor dose.
An uncertainty in the empirical evidence is that prochloraz is also known to be an AR antagonist (Andersen et al., 2002), and it can therefore not be excluded that the effects of prochloraz on NR is, at least partly, due to direct antagonism of AR and not due to the low testosterone levels.

Known modulating factors:
Modulating Factor (MF) | MF Specification | Effect(s) on the KER | Reference(s)
Rat strain | | Long-Evans Hooded rats are less sensitive to NR than Sprague Dawley rats | (Wolf et al., 1999; You et al., 1998)

Quantitative understanding:
The quantitative understanding of this KER is classified as low.

Response-response relationship:
There is no known information on the response-response relationship for this KER.

Time scale:
The time scale of this KER is weeks. Testosterone is secreted from ~GD15 in rats, which is at the beginning of the masculinization programming window. The mammary glands start developing during fetal life as well, but cannot be observed in female rodents until weeks after birth, which is also the time at which NR can be observed in males (Schwartz et al., 2021)

Feedback loops:
There are no known feedback/feedforward loops for this KER.

Taxonomic applicability:
Taxonomic applicability
This KER is considered applicable to rodents (evidence primarily from laboratory rats and mice), where males normally lack nipples due to suppressed differentiation by high levels of androgens. The empirical evidence in this KER supports that reduction in testosterone causes NR in rats, while relevance in mice is assumed based on knowledge about developmental biology in this species. In humans, both sexes have two nipples, and there is no known androgen-driven sexual dimorphism (Schwartz et al., 2021). The KER is thus not considered directly applicable to humans. However, NR is a clear readout of reduced androgen action and fetal masculinization during development in rodents, which is relevant to humans (Schwartz et al., 2021). It is included as a mandatory endpoint in several rodent OECD Test Guidelines (OECD, 2025a, 2025b, 2025c) and considered an adverse outcome applicable to the setting of Points of Departure for use in human health risk assessment (OECD, 2013).
Sex applicability
This KER is only applicable to males, as female rats and mice develop 12 and 10 nipples, respectively (Schwartz et al., 2021). Females do have circulating testosterone in fetal life, but the levels are much lower than in males (Houtsmuller et al., 1995), and do therefore not suppress nipple formation.
Life stage applicability
The programming for androgen-driven suppression of nipple development in rodents occurs during fetal life, around gestational days (GD) 16-20 in rats (Imperato-McGinley et al., 1986). In both male and female rodents, the development of the mammary glands starts in fetal life, including initial growth and subsequent sexual differentiation (Kratochwil, 1986; Watson & Khaled, 2008). The relevant timing for the investigation of NR is PND12-14 in male rat offspring when the nipples are visible in the female littermates. At this time in development, the nipples/areolas are visible through the skin without excessive fur that may interfere with the investigation (Schwartz et al., 2021).

References:
Andersen, H. R., Vinggaard, A. M., Rasmussen, T. H., Gjermandsen, I. M., & Bonefeld-Jørgensen, E. C. (2002). Effects of currently used pesticides in assays for estrogenicity, androgenicity, and aromatase activity in vitro. Toxicology and Applied Pharmacology, 179(1), 1–12. https://doi.org/10.1006/taap.2001.9347
Borch J, Ladefoged O, Hass U, & Vinggaard AM. (2004). Steroidogenesis in fetal male rats is reduced by DEHP and DINP, but endocrine effects of DEHP are not modulated by DEHA in fetal, prepubertal and adult male rats. Reproductive Toxicology (Elmsford, N.Y.), 18(1), 53–61. https://doi.org/10.1016/j.reprotox.2003.10.011
Holmer, M. L., Zilliacus, J., Draskau, M. K., Hlisníková, H., Beronius, A., & Svingen, T. (2024). Methodology for developing data-rich Key Event Relationships for Adverse Outcome Pathways exemplified by linking decreased androgen receptor activity with decreased anogenital distance. Reproductive Toxicology, 128, 108662. https://doi.org/10.1016/j.reprotox.2024.108662
Houtsmuller, E. J., de Jong, F. H., Rowland, D. L., & Slob, A. K. (1995). Plasma testosterone in fetal rats and their mothers on day 19 of gestation. Physiology & Behavior, 57(3), 495–499. https://doi.org/10.1016/0031-9384(94)00291-C
Imperato-McGinley J, Binienda Z, Gedney J, & Vaughan ED Jr. (1986). Nipple differentiation in fetal male rats treated with an inhibitor of the enzyme 5 alpha-reductase: definition of a selective role for dihydrotestosterone. Endocrinology, 118(1), 132–137. https://doi.org/10.1210/endo-118-1-132
Kratochwil, K. (1986). Tissue Combination and Organ Culture Studies in the Development of the Embryonic Mammary Gland. In R. B. L. Gwatkin (Ed.), Manipulation of Mammalian Development (pp. 315–333). Springer US. https://doi.org/10.1007/978-1-4613-2143-9_11
Murashima, A., Kishigami, S., Thomson, A., & Yamada, G. (2015). Androgens and mammalian male reproductive tract development. Biochimica et Biophysica Acta (BBA) - Gene Regulatory Mechanisms, 1849(2), 163–170. https://doi.org/10.1016/j.bbagrm.2014.05.020
OECD (2013), Guidance Document Supporting OECD Test Guideline 443 on the Extended One-Generational Reproductive Toxicity Test, OECD Series on Testing and Assessment, No. 151, OECD Publishing, Paris, ENV/JM/MONO(2013)10
OECD (2025a), Test No. 443: Extended One-Generation Reproductive Toxicity Study, OECD Guidelines for the Testing of Chemicals, Section 4, OECD Publishing, Paris, https://doi.org/10.1787/9789264185371-en.
OECD (2025b), Test No. 421: Reproduction/Developmental Toxicity Screening Test, OECD Guidelines for the Testing of Chemicals, Section 4, OECD Publishing, Paris, https://doi.org/10.1787/9789264264380-en.
OECD (2025c), Test No. 422: Combined Repeated Dose Toxicity Study with the Reproduction/Developmental Toxicity Screening Test, OECD Guidelines for the Testing of Chemicals, Section 4, OECD Publishing, Paris, https://doi.org/10.1787/9789264264403-en.
Schwartz CL, Christiansen S, Hass U, Ramhøj L, Axelstad M, Löbl NM, & Svingen T. (2021). On the Use and Interpretation of Areola/Nipple Retention as a Biomarker for Anti-androgenic Effects in Rat Toxicity Studies. Frontiers in Toxicology, 3, 730752. https://doi.org/10.3389/ftox.2021.730752
Vinggaard AM, Christiansen S, Laier P, Poulsen ME, Breinholt V, Jarfelt K, Jacobsen H, Dalgaard M, Nellemann C, & Hass U. (2005). Perinatal exposure to the fungicide prochloraz feminizes the male rat offspring. Toxicological Sciences : An Official Journal of the Society of Toxicology, 85(2), 886–897. https://doi.org/doi.org/10.1093/toxsci/kfi150
Watson, C. J., & Khaled, W. T. (2008). Mammary development in the embryo and adult: A journey of morphogenesis and commitment. Development, 135(6), 995–1003. https://doi.org/10.1242/dev.005439
Welsh M, Suzuki H, & Yamada G. (2014). The masculinization programming window. Endocrine Development, 27, 17–27. https://doi.org/10.1159/000363609
Wolf C Jr, Lambright C, Mann P, Price M, Cooper RL, Ostby J, & Gray LE Jr. (1999). Administration of potentially antiandrogenic pesticides (procymidone, linuron, iprodione, chlozolinate, p,p’-DDE, and ketoconazole) and toxic substances (dibutyl- and diethylhexyl phthalate, PCB 169, and ethane dimethane sulphonate) during sexual differentiation produces diverse profiles of reproductive malformations in the male rat. Toxicology and Industrial Health, 15(1), 94–118. https://doi.org/10.1177/074823379901500109
You L, Casanova M, Archibeque-Engle S, Sar M, Fan LQ, & Heck HA. (1998). Impaired male sexual development in perinatal Sprague-Dawley and Long-Evans hooded rats exposed in utero and lactationally to p,p’-DDE. Toxicological Sciences : An Official Journal of the Society of Toxicology, 45(2), 162–173. https://doi.org/10.1093/toxsci/45.2.162